Sporulation

Organism: Bacillus subtilis 168
Source: SubtiWiki functional category

Parent categories: Lifestyles

Sub-categories: Germination; Sporulation proteins; phosphorelay; Sporulation/ other
